Candidate Homo sapiens genes, from OCR of the figure and alias matching: CD2, RPIA, ADK, POR, MT-CYB, FER, PROC, FES

Caption: The main methyl-reducing pathway is shown by thick magenta arrows. Metabolically fixed low molecular weight compounds are shown in green. Either gene name or respective arCOG number is shown for each reaction and shown in red (details are available at ). Final biosynthetic products are shown as follows: light blue for amino acids, pale yellow for nucleotides, brown for lipid components, pink for cofactors. Abbreviations: MF, methanofuran; H4MPT, tetrahydromethanopterin; CoM, coenzyme M, CoB – coenzyme B, CoA – coenzyme A.
Paper: Discovery of extremely halophilic, methyl-reducing euryarchaea provides insights into the evolutionary origin of methanogenesis. Dimitry Y. Sorokin, et al. Nat Microbiol. 2017 May 30;2:17081-17081. PMC5494993, F6
Pathway figure: Discovery of extremely halophilic, methyl-reducing euryarchaea provides insights into the evolutionary origin of methanogenesis
